Pathway: Cofactor biosynthesis
Organism: Methanococcus maripaludis (strain DSM 14266 / JCM 13030 / NBRC 101832 / S2 / LL)

Class: Cofactor biosynthesis

Member: 6-carboxymethyl-5-methyl-4-hydroxy-2-pyridinol synthase, gene hcgA (MMP0126), UniProt Q6M0Z2
  Cofactors: [4Fe-4S] cluster
  Regulation: Activity is inhibited by a radical SAM enzyme inhibitor, S-adenosyl homocysteine (SAH).
  Function: Radical S-adenosyl methionine (SAM) enzyme involved in the biosynthesis of the iron-guanylylpyridinol (FeGP) cofactor used by [Fe]-hydrogenase (PubMed:36264001). It catalyzes the formation of 6-carboxymethyl-5-methyl-4-hydroxy-2-pyridinol (PubMed:36264001).
  Evidence for the pathway: experimental (PMID:36264001)
Member: Pyridinol guanylyltransferase HcgB, gene hcgB (MMP1497), UniProt Q6LX55, EC 2.7.7.109
  6-carboxymethyl-3,5-dimethyl-4-hydroxypyridin-2-ol + GTP + H(+) => guanylylpyridinol + diphosphate [RHEA:85479] PMID:27391308, PMID:28294213, PMID:35286742
  Cofactors: Mg(2+)
  Function: Guanylyltransferase involved in the biosynthesis of the iron-guanylylpyridinol (FeGP) cofactor used by [Fe]-hydrogenase (PubMed:27391308, PubMed:28294213, PubMed:35286742). It catalyzes the conjugation of the GMP moiety from GTP to a pyridinol precursor to form guanylylpyridinol (PubMed:27391308, PubMed:28294213, PubMed:35286742). It is the product of one of the 7 hmd co-occurring genes (hcg), hcgA-G, which cluster with the [Fe]-hydrogenase-encoding gene hmd and are required for the biosynthesis of the FeGP cofactor (PubMed:28294213).
  Evidence for the pathway: experimental (PMID:28294213, PMID:35286742)
Member: 6-carboxymethyl-5-methyl-4-hydroxypyridin-2-ol 3-C-methyltransferase HcgC, gene hcgC (MMP1498), UniProt Q6LX54, EC 2.1.1.400
  6-carboxymethyl-5-methyl-4-hydroxypyridin-2-ol + S-adenosyl-L-methionine => 6-carboxymethyl-3,5-dimethyl-4-hydroxypyridin-2-ol + S-adenosyl-L-homocysteine + H(+) [RHEA:85483] PMID:27391308, PMID:28294213, PMID:28682478, PMID:35286742
  Evidence for the pathway: experimental (PMID:27391308, PMID:28294213, PMID:35286742)
Member: Iron-guanylylpyridinol cofactor biosynthesis protein HcgF, gene hcgF (MMP0935), UniProt Q6LYQ3, EC 2.3.1.-
  guanylylpyridinol-AMP + L-cysteinyl-[protein] => S-guanylylpyridinol-L-cysteinyl-[protein] + AMP + H(+) [RHEA:85899]
  Function: Acyltransferase involved in the biosynthesis of the iron-guanylylpyridinol (FeGP) cofactor used by [Fe]-hydrogenase. It catalyzes the transesterification of guanylylpyridinol-AMP produced by HcgE to afford a Cys(HcgF)-S-guanylylpyridinol thioester.
  Evidence for the pathway: by sequence model
Member: Iron-guanylylpyridinol cofactor synthase, gene hcgG (MMP0125), UniProt Q6M0Z3
  Regulation: Activity is inhibited by a radical SAM enzyme inhibitor, S-adenosyl homocysteine (SAH).
  Function: Probable radical S-adenosyl methionine (SAM) enzyme involved in the biosynthesis of the iron-guanylylpyridinol (FeGP) cofactor used by [Fe]-hydrogenase (PubMed:36264001). HcgG contributes to CO ligand formation and completes biosynthesis of the FeGP cofactor (PubMed:36264001).
  Evidence for the pathway: experimental (PMID:36264001)
